Pathway figure: Pathway for the generation of PGE2-G and its activation of P2Y6 receptors
Paper: Sensitization of nociceptors by prostaglandin E2–glycerol contributes to hyperalgesia in mice with sickle cell disease. Iryna A. Khasabova, et al. Blood. 2019 May 2;133(18):1989-1998. PMC6497514, F7
Text mining of the figure suggests these Homo sapiens genes: P2RY6

Caption: Schematic representation of the pathway for the generation of PGE2-G and its activation of P2Y6 receptors. COX-2 oxidizes 2-AG to generate PGE2-G, a putative agonist of P2Y6 receptors. This pathway is blocked by inhibition of COX-2 by R-flurbiprofen or blocking P2Y6 receptors with the antagonist MRS2578.
